Compound: Sativanine B
KEGG compound C10013

[Properties]
Formula: C30H38N4O4
Exact mass: 518.2893
Mol weight: 518.65

[Cross-references]
CAS: 72361-60-5
PubChem: 12199
KNApSAcK: C00002008
NIKKAJI: J1.116.753E
